butyrylcholine
Canis lupus familiaris, Comparative Toxicogenomics Database, MeSH C017100

Interactions in context:
- BCHE protein results in increased hydrolysis of butyrylcholine (PMID 4631366, 4985882)
- Succinylcholine inhibits the reaction [BCHE protein results in increased hydrolysis of butyrylcholine] (PMID 4985882)
